YAP/TAZ Signaling Pathway in the Tumor Microenvironment and Carcinogenesis: Current Knowledge and Therapeutic Promises
The YAP/TAZ Signaling Pathway in the Tumor Microenvironment and Carcinogenesis: Current Knowledge and Therapeutic Promises. Ángel Ortega, et al. Int J Mol Sci. 2022 Jan;23(1):430. PMC8745604, F2

YAP/TAZ signaling pathway in the tumor microenvironment. YAP/TAZ coactivators interact simultaneously with different elements of the TME causing (A) EMT during neoplastic progression. After the coupling of YAP/TAZ with the TEAD (A1), the complex is activated, and it induces the expression of target genes (A2) that promote the transition from the epithelial phenotype to the mesenchymal phenotype. (B) Angiogenesis. The presence of VEGF (B1) stimulates the activation of TAZ (B2) and the subsequent expression of genes (B3) that promote sustained angiogenesis of the blood vessels in the TME (B4). (C) Metabolic reprogramming. YAP/TAZ activation and the formation of the YAP/TAZ/TEAD complex (C1) promotes the expression of target genes that allow the cancer cell to acquire new metabolic pathways needed for its adaptation to the TME (C2). (D) Mechanotransduction. During tumor progression, the EMC adopts a rigid conformation (D1). YAP/TAZ act as sensors that detect EMC changes due to adhesion molecules (D2), promoting modifications in TME properties and intrinsic changes in tumor cells that allow them to survive in these conditions (D3). (E) Immunomodulation. When YAP/TAZ interact with immune cells (E1), they induce changes in the antitumoral phenotype of these cells promoting immune evasion, which leads to neoplastic progress (E2). YAP: Yes-associated protein; TAZ: Transcriptional coactivator with PDZ-binding motif; TME: Tumor Microenvironment, VEGF: Vascular Endothelial Growth Factor, EMT: Epithelial-Mesenchymal Transition, EMC: Extracellular Matrix, TAMs: Tumor-Associated Macrophages, TEAD: Transcriptional enhanced associate domain.

Text mining of the figure suggests these Homo sapiens genes: C1QA, C1QB, C1QC, C1R, C1S, YAP1, TAFAZZIN, WWTR1, C2, ADRA1D, TEAD1, TEAD2, TEAD3, TEAD4, GPR162, VEGFA, VEGFB, VEGFC, VEGFD, PGF, TAM, STIM1
